9beta-Pimara-7,15-dien-19-al
KEGG compound C20148

## Properties
- Formula: C20H30O
- Exact mass: 286.2297
- Mol weight: 286.45

## Reactions
- 9beta-Pimara-7,15-dien-19-ol + Oxygen + [Reduced NADPH---hemoprotein reductase] <=> 9beta-Pimara-7,15-dien-19-al + [Oxidized NADPH---hemoprotein reductase] + 2 H2O (R09863, EC 1.14.14.111, 1.14.13.144)
- 9beta-Pimara-7,15-dien-19-al + Oxygen + [Reduced NADPH---hemoprotein reductase] <=> 9beta-Pimara-7,15-dien-19-oate + [Oxidized NADPH---hemoprotein reductase] + H2O (R09864, EC 1.14.14.111)

## Classification
- Lipids > PR  Prenol lipids > PR01 Isoprenoids > PR0104 C20 isoprenoids (diterpenes) > PR010408 Pimarane diterpenoids

## Cross-references
- PubChem: 135626608
